Proline Metabolism (SMP0002420, PW002526)

Organism: Arabidopsis thaliana
Category: Metabolite Pathway / Metabolic

Description:
The metabolism of proline begins like glutamic acid reacting with acetyl-CoA through a amino-acid acetyltransferase resulting in the release of coenzyme A, hydrogen ion and a N-acetyl-L-glutamate. The latter reacts with an ATP through acetylglutamate kinase resulting in the release of ADP and N-acetylglutamyl-phosphate. The latter then reacts with an NADPH and a Hydrogen ion through a n-acetyl-gamma-glutamyl-phosphate reductase resulting in the release of phosphate, NADP and N-acetyl-L-glutamate 5-semialdehyde. The latter compound reacts with L-glutamate through an acetylornithine transaminase resulting in the release of oxoglutaric acid and N-acetyl-L-ornithine. The latter reacts with Water through a acetylornithine deacetylase resulting in the release of acetate and L-ornithine. Ornithine can also be produced by the acetyl cycle. The acetyl cycle starts with N-acetylglutamic acid being phosphorylated through an acetylglutamate kinase resulting in the release of ADP and N-acetylglutamyl-phosphate. The latter compound reacts with NADPH and a hydrogen ion through a N-acetyl-gamma-glutamyl-phosphate reductase resulting in the release of a phosphate, NADP and N-acetyl-L-glutamic 5-semialdehyde. The latter reacts with L-glutamate through an acetyl ornithine transaminase resulting in the release of oxoglutaric acid and N-acetylornithine. The latter compound reacts with L-glutamic acid resulting in the release of L-ornithine and N-acetylglutamate. The latter compound starts the cycle over again. Ornithine reacts with carbomoyl phosphate through an OTC resulting in the release of phosphate, hydrogen ion and L-citrulline. The latter compound reacts with ATP, and L-aspartate through a argininosuccinate synthase resulting in the release of AMP, diphosphate, hydrogen ion and L-arginino-succinate. The latter compound reacts with argininosuccinate lyase resulting in the release of fumarate and l-arginine. Arginine eacts with water through arginase resulting in the release of urea and l-ornithine. Ornithine reacts with oxoglutaric acid through an ornithine aminotransferase resulting in the release of glutamic acid and l-glutamate 5- semialdehyde react with pyrroline 5 carboxylate dehydrogenase resulting in the release of glutamic acid.Arginine reacts with water through arginase resulting in the release of urea and l-ornithine. Ornithine reacts with oxoglutaric acid through an ornithine aminotransferase resulting in the release of glutamic acid and l-glutamate 5- semialdehyde which can spontaneously react to produce S-pyrroline-5-carboxylate. The latter reacts with pyrroline 5-carboxylate reductase resulting in the release of proline. Proline is degraded by reacting with a proline dehydrogenase resulting in the release of S-1-pyrroline 5-carboxylate. The latter is then spontaneously reacts with water and hydrogen ion resulting in the release of L-glutamate-5-semialdehyde. The latter compoundreacts with NAD and water through a 1-pyrroline-5-carboxylate dehydrogenase resulting in the release of 2 hydrogen ions, NADH and L-glutamic acid.

Steps:
1. Water + Hydrogen carbonate + L-Glutamine + 2 Adenosine triphosphate => 2 Adenosine diphosphate + L-Glutamic acid + 2 Hydrogen Ion + Carbamoyl phosphate + Phosphate; catalyst: carbamoyl phosphate synthetase (CARB, CARA); EC 6.3.5.5
2. L-Glutamic acid + Acetyl-CoA => Coenzyme A + Hydrogen Ion + N-Acetyl-L-glutamic acid; catalyst: Arginine biosynthesis bifunctional protein ArgJ, chloroplastic (AT2G37500); EC 2.3.1.35,2.3.1.1
3. N-Acetyl-L-glutamic acid + Adenosine triphosphate => Adenosine diphosphate + N-Acetyl-L-glutamyl 5-phosphate; catalyst: acetylglutamate kinase (NAGK); EC 2.7.2.8
4. Hydrogen Ion + N-Acetyl-L-glutamyl 5-phosphate + NADPH => N-Acetyl-L-glutamate 5-semialdehyde + NADP + Phosphate; catalyst: Probable N-acetyl-gamma-glutamyl-phosphate reductase, chloroplastic (AT2G19940); EC 1.2.1.38
5. N-Acetyl-L-glutamate 5-semialdehyde + L-Glutamic acid => Oxoglutaric acid + N-Acetylornithine; catalyst: acetylornithine aminotransferase / N-succinyldiaminopimelate aminotransferase (AGT2); EC 2.6.1.11
6. L-Glutamic acid + N-Acetylornithine => Ornithine + N-Acetyl-L-glutamic acid; catalyst: Arginine biosynthesis bifunctional protein ArgJ, chloroplastic (AT2G37500)
7. Ornithine + Oxoglutaric acid <=> L-Glutamic acid + L-Glutamic γ-semialdehyde; EC 2.6.1.13
8. Water + L-Glutamic γ-semialdehyde + NAD => NADH + L-Glutamic acid + 2 Hydrogen Ion; catalyst: Delta-1-pyrroline-5-carboxylate dehydrogenase 12A1, mitochondrial (ALDH12A1); EC 1.2.1.88
9. N-Acetyl-L-glutamate 5-semialdehyde + L-Glutamic acid => Oxoglutaric acid + N-Acetylornithine; catalyst: Acetylornithine aminotransferase, chloroplastic/mitochondrial (WIN1); EC 2.6.1.11
10. Water + N-Acetylornithine => Ornithine + Acetic acid; catalyst: acetylornithine deacetylase (AT4G17830)
11. Ornithine + Carbamoyl phosphate => Hydrogen Ion + Phosphate + Citrulline; catalyst: Ornithine carbamoyltransferase, chloroplastic (OTC); EC 2.1.3.3
12. L-Aspartic acid + Citrulline + Adenosine triphosphate => Adenosine monophosphate + Argininosuccinic acid + Pyrophosphate; catalyst: argininosuccinate synthase (AT4G24830)
13. Argininosuccinic acid => Fumaric acid + L-Arginine; catalyst: Argininosuccinate lyase, chloroplastic (AT5G10920); EC 4.3.2.1
14. Water + L-Arginine => Ornithine + Urea; catalyst: Arginase, mitochondrial (ARGAH2, ARGAH1); EC 3.5.3.1
15. L-Glutamic γ-semialdehyde => Water + 1-Pyrroline-5-carboxylic acid + Hydrogen Ion
16. 1-Pyrroline-5-carboxylic acid + 2 Hydrogen Ion + NADPH => NADP + L-Proline; catalyst: Pyrroline-5-carboxylate reductase (P5CR); EC 1.5.1.2
17. Quinone + L-Proline => 1-Pyrroline-5-carboxylic acid + Hydrogen Ion + Hydroquinone; catalyst: proline dehydrogenase (AT5G38710, ERD5); EC 1.5.5.2
18. Water + 1-Pyrroline-5-carboxylic acid + Hydrogen Ion => L-Glutamic γ-semialdehyde; spontaneous

Proteins:
Argininosuccinate lyase, chloroplastic (AT5G10920, Q9LEU8); Argininosuccinate synthase, chloroplastic (AT4G24830, Q9SZX3); Ornithine carbamoyltransferase, chloroplastic (OTC, O50039); Alanine--glyoxylate aminotransferase 2 homolog 1, mitochondrial (AGT2, Q940M2); Carbamoyl-phosphate synthase small chain, chloroplastic (CARA, Q9LVW7); Carbamoyl-phosphate synthase large chain, chloroplastic (CARB, Q42601); Probable N-acetyl-gamma-glutamyl-phosphate reductase, chloroplastic (AT2G19940, Q93Z70); Acetylglutamate kinase, chloroplastic (NAGK, Q9SCL7); Proline dehydrogenase 1, mitochondrial (ERD5, P92983); Pyrroline-5-carboxylate reductase (P5CR, P54904); Acetylornithine aminotransferase, chloroplastic/mitochondrial (WIN1, Q9M8M7); Acetylornithine deacetylase (AT4G17830, Q9C5C4); Delta-1-pyrroline-5-carboxylate dehydrogenase 12A1, mitochondrial (ALDH12A1, Q8VZC3); Arginase 1, mitochondrial (ARGAH1, P46637); Arginase 2, mitochondrial (ARGAH2, Q9ZPF5); Arginine biosynthesis bifunctional protein ArgJ, chloroplastic (AT2G37500, Q9ZUR7); Proline dehydrogenase 2, mitochondrial (AT5G38710, Q6NKX1)

Metabolites:
1-Pyrroline-5-carboxylic acid; Acetic acid; Acetyl-CoA; Adenosine diphosphate; Adenosine monophosphate; Adenosine triphosphate; Argininosuccinic acid; Carbamoyl phosphate; Citrulline; Coenzyme A; Fumaric acid; Hydrogen Ion; Hydrogen carbonate; Hydroquinone; L-Arginine; L-Aspartic acid; L-Glutamic acid; L-Glutamic γ-semialdehyde; L-Glutamine; L-Proline; N-Acetyl-L-glutamate 5-semialdehyde; N-Acetyl-L-glutamic acid; N-Acetyl-L-glutamyl 5-phosphate; N-Acetylornithine; NAD; NADH; NADP; NADPH; Ornithine; Oxoglutaric acid; Phosphate; Pyrophosphate; Quinone; Urea; Water

References:
PMID 8776899, PMID 20403182, PMID 11130713, PMID 27862469, PMID 14593172